Organism: Neisseria gonorrhoeae

Member: UDP-glucose 4-epimerase, gene galE, UniProt Q05026, EC 5.1.3.2
  UDP-alpha-D-glucose = UDP-alpha-D-galactose [RHEA:22168]
  Cofactors: NAD(+)

Pathway: galactose metabolism (carbohydrate metabolism) in Neisseria gonorrhoeae.
